Pathway figure: Lipid profile changes in erythrocyte membranes of women with diagnosed GDM
Paper: Lipid profile changes in erythrocyte membranes of women with diagnosed GDM. Malgorzata Bukowiecka-Matusiak, et al. PLoS One. 2018;13(9):e0203799. PMC6138398, F1
Candidate Homo sapiens genes, from OCR of the figure and alias matching: FAS, FASN, ELOVL6, BBS9

Caption: . Possible influence of GDM on pathway of metabolic transformation of palmitic acid to cis-vaccenic, sapienic and oleic acids [].
